Pathway figure: Silencing of long noncoding RNA HOXA11-AS inhibits the Wnt signaling pathway via the upregulation of HOXA11 and thereby inhibits the proliferation, invasion, and self-renewal of hepatocellular carcinoma stem cells
Paper: Silencing of long noncoding RNA HOXA11-AS inhibits the Wnt signaling pathway via the upregulation of HOXA11 and thereby inhibits the proliferation, invasion, and self-renewal of hepatocellular carcinoma stem cells. Jun-Cheng Guo, et al. Exp Mol Med. 2019 Nov;51(11):142. PMC6874533, F9
Possible Homo sapiens genes, matched automatically to the figure's text: CTNNB1, HOXA11, NKD1, CCND1, DNMT1, HOXA11-AS

Caption: The lncRNA HOXA11-AS recruits DNMT1 to the promoter region of HOXA11, causing its methylation and subsequently resulting in suppression of HOXA11 expression and activation of the Wnt signaling pathway, which ultimately promotes stem cell characteristics in hepatocellular carcinoma
